# CSNK1A1L
Type: protein
Organism: Homo sapiens
Identifier: Q8N752
Protein name: Casein kinase I isoform alpha-like

Targets:
1. CSNK1A1L up-regulates GLIS2 (indirect). PMID 17289029
2. CSNK1A1L up-regulates GLI2 by phosphorylation. PMID 16481469, PMID 18698484
3. CSNK1A1L up-regulates GLI3 by phosphorylation. PMID 16481469
4. CSNK1A1L up-regulates LRP6 by phosphorylation. PMID 19293931, PMID 21606194
5. CSNK1A1L up-regulates the activity of NFAT5 by phosphorylation at Ser158. PMID 18411282
6. CSNK1A1L down-regulates CTNNB1 by phosphorylation at Ser45. PMID 12000790